Regulated entity: gamma-aminobutyric acid
Type: small molecule
Organism: Homo sapiens
Identifier: CHEBI:16865

Curated causal relations that act on it:
- GAD1 (Glutamate decarboxylase 1) up-regulates the quantity of gamma-aminobutyric acid (small molecule) by chemical modification.
  Evidence (PMID 32041144; Homo sapiens): Glutamate decarboxylase (GAD; EC 4.1.1.15) is a unique pyridoxal 5-phosphate (PLP)-dependent enzyme that specifically catalyzes the decarboxylation of L-glutamic acid to produce γ-aminobutyric acid (GABA), which exhibits several well-known physiological functions.
- GAD2 (Glutamate decarboxylase 2) up-regulates the quantity of gamma-aminobutyric acid (small molecule) by chemical modification.
  Evidence (PMID 32041144; Homo sapiens): Glutamate decarboxylase (GAD; EC 4.1.1.15) is a unique pyridoxal 5-phosphate (PLP)-dependent enzyme that specifically catalyzes the decarboxylation of L-glutamic acid to produce γ-aminobutyric acid (GABA), which exhibits several well-known physiological functions.
- L-glutamate(1-) (small molecule) up-regulates the quantity of gamma-aminobutyric acid (small molecule) as its precursor.
  Evidence (PMID 32041144; Homo sapiens): Glutamate decarboxylase (GAD; EC 4.1.1.15) is a unique pyridoxal 5-phosphate (PLP)-dependent enzyme that specifically catalyzes the decarboxylation of L-glutamic acid to produce γ-aminobutyric acid (GABA), which exhibits several well-known physiological functions.